# MSH6 (mutS homolog 6)

Organism: Homo sapiens
Source: PhosphoSitePlus regulatory sites

Modified sites with a known effect (2):
- S309 phosphorylation: RMVTGNGsLKRKSSR | function: intracellular localization | process: DNA repair, induced | PMID 36189922
- K1126 monomethylation: EEEQENGkAYCVLVT | function: molecular association, regulation | protein binding: L3MBTL iso4 (induced) | PMID 23583077

Protein type: DNA-binding
UniProt: P52701
